SATB2 (SATB homeobox 2)
Signalling relations curated in SPIKE. Organism: Homo sapiens.

Upstream: CREB1 activates (+) SATB2 by transcription regulation. CREB1 TF target genes [Sherman 2010, PMID 20864035]